The prostaglandin biosynthetic pathway (adapted from []) 15-deoxyΔ12-14-PGJ2 is a metabolite derived from arachidonic acid
Regulation of Signal Transduction by Glutathione Transferases. Julie Pajaud, et al. Int J Hepatol. 2012;2012:137676. PMC3474235, F1

The prostaglandin biosynthetic pathway (adapted from []) 15-deoxyΔ12-14-PGJ2 is a metabolite derived from arachidonic acid. Several GSTs are implicated in the regulation of its formation: GSTS1 metabolized PGH2 in PGD2; GSTA1, GSTM1, and GSTP1 conjugated GSH to PGJ2 and 15-deoxyΔ12-14-PGJ2. This conjugation led to the regulation of various transcription factors (PPARγ, NF-κB, and Nrf2).

Possible Homo sapiens genes, matched automatically to the figure's text: PGD, GSTA1, GSTM1
